S-adenosyl-L-methionine:tRNAPhe [7-[(3S)-(3-amino-3-carboxypropyl)-4-demethyl]wyosine-N4]-methyltransferase
KEGG reaction R10498

## Equation
S-Adenosyl-L-methionine + 7-[(3S)-3-Amino-3-carboxypropyl]-4-demethylwyosine in tRNA(Phe) <=> S-Adenosyl-L-homocysteine + 7-[(3S)-(3-Amino-3-carboxypropyl)]wyosine in tRNA(Phe)

## Compounds
  S-Adenosyl-L-methionine (C00019, C15H22N6O5S)
  S-Adenosyl-L-homocysteine (C00021, C14H20N6O5S)
  7-[(3S)-(3-Amino-3-carboxypropyl)]wyosine in tRNA(Phe) (C20649, C18H25N6O10P(C5H8O6PR)n(C5H8O6PR)n)
  7-[(3S)-3-Amino-3-carboxypropyl]-4-demethylwyosine in tRNA(Phe) (C20652, C17H23N6O10P(C5H8O6PR)n(C5H8O6PR)n)

## Substrate-product pairs
  S-Adenosyl-L-methionine / S-Adenosyl-L-homocysteine (RC00003)
  7-[(3S)-(3-Amino-3-carboxypropyl)]wyosine in tRNA(Phe) / 7-[(3S)-3-Amino-3-carboxypropyl]-4-demethylwyosine in tRNA(Phe) (RC00334)

## Enzymes
  tRNAPhe 7-[(3-amino-3-carboxypropyl)-4-demethylwyosine37-N4]-methyltransferase (EC 2.1.1.282)

## Comment
  The enzyme ec 2.1.1.182 wyosine 37 in tRNA(Phe).

## Cross-references
  RHEA: 36638
